Regulation of photoreceptor cell axon guidance enabled by plxnb3, nrp1a and sema3e Drer
Organism: Danio rerio
Type: Gene Ontology causal activity model

Activities:
1. activity of plxnb3 [genetic interaction, mutant phenotype: PMID 38628398]
   is causally upstream of or within regulation of photoreceptor cell axon guidance [genetic interaction, mutant phenotype: PMID 38628398]
2. activity of nrp1a [genetic interaction: PMID 38628398]
   is causally upstream of or within regulation of photoreceptor cell axon guidance [genetic interaction: PMID 38628398]
3. activity of sema3e [genetic interaction: PMID 38628398]
   is causally upstream of or within regulation of photoreceptor cell axon guidance [genetic interaction: PMID 38628398]

Gene products: nrp1a, plxnb3, sema3e